Krebs cycle (PW126217)

Organism: Homo sapiens
Category: Metabolic

Compounds and other labels in the diagram:
Carbon dioxide; cis-Aconitic acid; Citrate; Itaconic acid